Capreomycin (INN)
KEGG drug D07607

[Properties]
* Formula: C19H30N12O6(R1)(R2)
* Source: Saccharothrix mutabilis subsp. capreolus

[Efficacy]
* Antibacterial (tuberculostatic), Protein biosynthesis inhibitor

[Targets]
* 50S ribosomal subunit
* 30S ribosomal subunit

[Interactions]
* Drug interaction

[Class]
* Antibacterial
* DG01966  Antitubercular

[Classification]
* Anatomical Therapeutic Chemical (ATC) classification > J ANTIINFECTIVES FOR SYSTEMIC USE > J04 ANTIMYCOBACTERIALS > J04A DRUGS FOR TREATMENT OF TUBERCULOSIS > J04AB Antibiotics > J04AB30 Capreomycin
* Drug groups > Antibacterial > DG01966  Antitubercular > DG00641  Capreomycin
* Antimicrobials > Antibacterials > Protein biosynthesis inhibitor > Aminoglycoside

[Comment]
* Mixture of Capreomycin IA and IB
* Capreomycin IA (CAS 37280-35-6) (R1 = -OH, R2 = -COCH2CH(NH2)(CH2)3NH2)
* Capreomycin IB (CAS 33490-33-4) (R 1= -H, R2 = -COCH2CH(NH2)(CH2)3NH2)
* Capreomycin IIA (CAS 62639-89-8) (R1 = -OH, R2 = -H)
* Capreomycin IIB (CAS 62639-90-1) (R1 = -H, R2 = -H)
* Natural product
* Polypeptide
* Same as: C01790
* ATC code: J04AB30
* Chemical structure group: DG00641

[Cross-references]
* CAS: 11003-38-6
* PubChem: 51091917
* NIKKAJI: J301.778H
